MNXR142967: Ferrioxamine B exchange

Reaction: Ferrioxamine-B (MNXM146390) [side 1] = Ferrioxamine-B (MNXM146390) [side 2]
Mass and charge balanced. Transport between compartments.
Compounds:
- Ferrioxamine-B (MNXM146390; biggM:feroxB)

The same reaction in each source database:
- BiGG EX_feroxB_e (Ferrioxamine B exchange): Ferrioxamine-B [model boundary] = Ferrioxamine-B [extracellular]
- BiGG FEROXBtex (Ferrioxamine B transport via diffusion extracellular to periplasm): Ferrioxamine-B [periplasm] = Ferrioxamine-B [extracellular]
- BiGG FEROXBtpp (Ferrioxamine B facilitated transport periplasm): Ferrioxamine-B [cytosol] = Ferrioxamine-B [periplasm]
